Pathway figure: Key signalling events modulated by Ca2+/calmodulin and decisive for cell proliferation and survival
Paper: Pleiotropic Roles of Calmodulin in the Regulation of KRas and Rac1 GTPases: Functional Diversity in Health and Disease. Francesc Tebar, et al. Int J Mol Sci. 2020 May;21(10):3680. PMC7279331, F2
Candidate Homo sapiens genes, from OCR of the figure and alias matching: EGFR, KRAS, RAF1, GRB2, HBEGF

Caption: Model of key signalling events modulated by Ca2+/calmodulin and decisive for cell proliferation and survival. In this scheme, key signalling events regulated by calmodulin (CaM) and critical for cell proliferation (left) and cell survival (right) are highlighted. Left: Several protein–protein interactions of calmodulin enable a negative feedback regulation of the mitogen-activated protein kinase (MAPK) extracellular signal-regulated kinase 1/2 (Erk1/2). This signalling cascade is initially activated by epidermal growth factor receptor (EGFR), and other receptor tyrosine kinases not shown here, at the cell surface and prolonged on endosomes. The overall outcome of these interactions prevents a strong and sustained signal that promotes cell proliferation. Right: Calmodulin can activate phosphoinositide-3 kinase (PI3K) and through protein kinase B (Akt) and Rac1, ensure the generation of signals that stimulate cell survival. Key interactions and signalling events are numbered and underscore the following: (1) Growth factor (e.g., EGF) ¡-induced EGFR activation and autophosphorylation enables the recruitment of adaptors (Grb2) and guanine nucleotide exchange factors (Sos). This is followed by activation of the Ras/Raf1/MAPK signalling pathway. (2) Simultaneously, phospholipase C γ (PLCγ) is recruited to activated EGFR to produce the second messenger diacylglycerol (DAG) and elevate cytosolic Ca2+ levels. (3) The latter binds and activates calmodulin, which disables DAG-dependent and protein kinase C (PKC)-mediated activation of matrix metalloproteases (MMPs). This prevents the shedding and release of membrane-bound growth factor precursors, such as heparin-binding EGF (HB-EGF). This regulatory circuit effectively prevents prolonged EGFR activation in an autocrine manner. (4) In addition, Ca2+/calmodulin binds EGFR and inhibits its tyrosine-kinase activity. (5) Moreover, Ca2+/calmodulin binds Ca2+/calmodulin-dependent kinase II (CaMKII), which has the ability to phosphorylate and inactivate EGFR. These multiple interactions suggest a negative feedback mechanism that allows Ca2+-induced calmodulin activation to trigger downregulation of EGFR signalling. (6) Furthermore, Ca2+/calmodulin may preferentially interact with active KRas (KRas-GTP), which is particularly relevant in settings where KRas is the most prominent Ras family member contributing to MAPK activation, such as in NIH3T3 fibroblasts. In these cells, KRas/calmodulin interaction blocks downstream Raf1 activation. This could possibly be accompanied by the recruitment of GTPase activating proteins (GAPs) that further reduce KRas-GTP levels, thereby advancing to downregulate MAPK signalling and proliferation in these cells. (7) On the other hand, Ca2+/calmodulin together with activated EGFR can stimulate PI3K activity. (8) This increases the recruitment and activity of Rac1 guanine nucleotide exchange factors (Rac1 GEFs) that elevate Rac1-GTP (active) levels. (9) Together with Akt activation, these signalling events are linked to an anti-apoptotic response that triggers cell survival. The GTP/GDP cyles of KRas and Rac1, as well as the membrane location of phosphatidyl-4,5-biphosphate (PIP2) and phosphatidylinositol-3,4,5-triphosphate (PIP3) are indicated. In summary, Ca2+/calmodulin modulates the MAPK pathway driving proliferation and on the other hand, stimulates PI3K activity to induce cell survival. The overall biological outcome probably depends on the signal diversity derived from the extracellular milieu as well as the cell-specific and differential repertoire of calmodulin-responsive players in each cell.
